guanine and guanosine salvage I

Organism: Escherichia coli K-12 MG1655
Source: EcoCyc 27.1

Reaction steps:
1. guanosine + phosphate <=> α-D-ribose-1-phosphate + guanine (EC 2.4.2.15, 2.4.2.1; RXN0-5199)
   enzyme: guanosine phosphorylase, encoded by deoD (b4384); Km guanosine 20 µM; evidence: experimental, PMID 3132457, 235429
   enzyme: guanosine phosphorylase, encoded by xapA (b2407); inhibited by sulfate, Ni2+, Zn2+, Cu2+; Km 2'-deoxyguanosine 44 µM, guanosine 155 µM, α-D-ribose-1-phosphate 59 µM, guanine 4.1 µM, phosphate 760 µM; evidence: experimental, PMID 3042752, 15808857, 7007808, 7007809
   enzyme: guanosine phosphorylase, encoded by ppnP (b0391); evidence: experimental, PMID 27941785
2. guanine + 5-phospho-α-D-ribose 1-diphosphate => GMP + diphosphate (EC 2.4.2.8; GUANPRIBOSYLTRAN-RXN)
   enzyme: guanine phosphoribosyltransferase, encoded by gpt (b0238); cofactors: Mg2+; inhibited by thioguanine, GMP (competitive), ppGpp (competitive), GMP; Km guanine 4.3 µM, 5-phospho-α-D-ribose 1-diphosphate 139 µM, 5-phospho-α-D-ribose 1-diphosphate 38.5 µM, guanine 2.5 µM, guanine 2.6 µM; kcat guanine 28.4 /s, 5-phospho-α-D-ribose 1-diphosphate 112 /s; evidence: experimental, PMID 29511080, 6305942, 3886014, 9100006, 21111048, 23927482, 4343167
   enzyme: guanine phosphoribosyltransferase, encoded by hpt (b0125); cofactors: Mg2+; Km guanine 294 µM; kcat guanine 10.2 /s; evidence: experimental, PMID 12070315, 23927482

Genes (5): deoD, xapA, ppnP, gpt, hpt

Identifier: PWY-6620
Pathway class: Guanine and Guanosine Salvage
Part of: superpathway of guanine and guanosine salvage
Linked pathways: GMP -> superpathway of guanosine nucleotides de novo biosynthesis II

Summary:
General Background

Guanosine nucleotides can be synthesized de novo as shown in pathway superpathway of guanosine nucleotides de novo biosynthesis II. In that route GMP is synthesized via IMP and XMP, which is converted to GMP by the action of GMP synthetase, an enzyme that can use either glutamine or ammonia as substrate. Note that the free base guanine or the ribonucleoside guanosine are not produced via the de novo biosynthesis pathway.

Many organisms can also recycle guanosine nucleotides by a combination of degradation and salvage pathways. The degradation pathway is responsible for degradation of the nucleotides to the nucleoside guanosine and the base guanine, which can be further degraded via xanthine and urate (see pathway guanosine nucleotides degradation III). In some organisms urate is catabolized to basic building blocks (see MetaCyc pathway urate conversion to allantoin I). However, both guanosine and guanine can be salvaged by certain enzymes and converted back to their nucleotide form as shown in this pathway and pathway guanine and guanosine salvage III. In Escherichia coli the pathway shown here is the major salvage route.

About This Pathway

In E. coli phosphorolytic cleavage of the N-glycosyl bond of of purine ribonucleosides or deoxyribonucleosides, as shown here for guanosine, is catalyzed by the purine nucleoside phosphorylases encoded by genes deoD and xapA. The released purine base, in this case guanine, is subsequently converted to a nucleotide, in this case GMP, by the action of phosphoribosyltransferases encoded by genes gpt and hpt.

DeoD is the classical purine nucleoside phosphorylase I. It utilizes guanosine, adenosine, or inosine (or their corresponding deoxyribonucleosides) as substrate. Synthesis of this enzyme is induced in the presence of deoxyribonucleosides, inosine, or guanosine in the growth medium. As shown here it cleaves guanosine to guanine and α-D-ribose-1-phosphate. XapA (xanthosine phosphorylase) cleaves 6-oxopurine ribonucleosides and deoxyribonucleosides and is induced after exposure of cells to xanthosine in the medium [PMID 7007809].

In the second step, the two phosphoribosyltransferases Hpt and Gpt salvage 6-oxopurine bases. Gpt and Hpt utilize 5-phospho-α-D-ribose 1-diphosphate to convert the free base guanine to the mononucleotide GMP. As shown in Salmonella typhimurium, together these enzymes can rescue all 6-oxopurine bases [PMID 4563984].

Review: Jensen, K.F., G. Dandanell, B. Hove-Jensen and M. Willemoes (2008) "Nucleotides, Nucleosides and Nucleobases" EcoSal 3.6.2
